Reaction: 7 H+ + Nitrite + 6 Reduced methyl viologen <-> 2 H2O + NH3 + 6 Methyl viologen (SABIO-RK)
MetaNetX Reaction: MNXR172378

Escherichia coli: nitrite reductase (cytochrome; ammonia-forming) (EC 1.7.2.2).
  - H+ + Nitrite + Reduced methyl viologen => H2O + Methyl viologen + NH3; rate law Michaelis-Menten; pH 7, 25 °C; concentration(Ca2+) 0.002 M, concentration(unknown compound) 0.00014 mg/ml, concentration(Methyl viologen) 0.001 M, kcat 770 s^-1, Km(Nitrite) 2.8e-05 M
Shewanella oneidensis: nitrite reductase (cytochrome; ammonia-forming) (EC 1.7.2.2), nrfA (Q8EAC7). Source: Laue crystal structure of Shewanella oneidensis cytochrome c nitrite reductase from a high-yield expression system (PMID 22382353).
  - H+ + Nitrite + Reduced methyl viologen => Methyl viologen + NH3 + H2O; cofactor Heme; rate law Michaelis-Menten; recombinant; pH 7, 25 °C; concentration(unknown compound) 1e-10 M, Km(Nitrite) 2.3e-05 ± 4e-06 M, concentration(Nitrite) 2e-06 to 0.0005 M, kcat 824 ± 33 s^-1, concentration(Reduced methyl viologen) 7.5e-05 M
  - H+ + Nitrite + Reduced methyl viologen => H2O + NH3 + Methyl viologen; inhibited by Sulfite; cofactor Heme; rate law Competitive inhibition; recombinant; pH 7, 25 °C; Ki(Sulfite) 0.0006 M, concentration(unknown compound) 1e-10 M, concentration(Reduced methyl viologen) 7.5e-05 M, concentration(Nitrite) 2e-06 to 0.0005 M